MNXR94924: Transport of 3-methyl-2-oxobutanoate

Reaction: 3-methyl-2-oxobutanoate [side 1] = 3-methyl-2-oxobutanoate [side 2]
Mass and charge balanced. Transport between compartments.

The same reaction in each source database:
- BiGG 3MOBte (Transport of 3-methyl-2-oxobutanoate): 3-Methyl-2-oxobutanoate [cytosol] = 3-Methyl-2-oxobutanoate [extracellular]
- BiGG 3MOBth (3-Methyl-2-oxobutanoate transport, chloroplast): 3-Methyl-2-oxobutanoate [chloroplast] = 3-Methyl-2-oxobutanoate [cytosol]
- BiGG 3MOBtm (3 methyl 2 oxobutanoate transport diffusion mitochondrial): 3-Methyl-2-oxobutanoate [mitochondrion] = 3-Methyl-2-oxobutanoate [cytosol]
- BiGG EX_3mob_e (Exchange of 3-methyl-2-oxobutanoate): 3-Methyl-2-oxobutanoate [model boundary] = 3-Methyl-2-oxobutanoate [extracellular]
- BiGG SK_3mob_c (EX 3mob e): 3-Methyl-2-oxobutanoate [model boundary] = 3-Methyl-2-oxobutanoate [cytosol]
- ModelSEED rxn09799 (Transport of (R)-2-oxoisovalerate, mitochondrial; 3-methyl-2-oxobutanoate transport, diffusion; Transport of (R)-2-oxoisovalerate; U136): 3-Methyl-2-oxobutanoate [inside] = 3-Methyl-2-oxobutanoate [outside]
- ModelSEED rxn11316 (3-methyl-2-oxobutanoate transport, diffusion; Transport of (R)-2-oxoisovalerate; rll_513): 3-Methyl-2-oxobutanoate [inside] = 3-Methyl-2-oxobutanoate [outside]
- ModelSEED rxn34138 (JM_Cre_659; 3-methyl-2-oxobutanoate transport, diffusion; Transport of (R)-2-oxoisovalerate): 3-Methyl-2-oxobutanoate [inside] = 3-Methyl-2-oxobutanoate [outside]
- VMH 3MOBte: 3-methyl-2-oxobutanoate [extracellular] => 3-methyl-2-oxobutanoate [cytosol]
- VMH HMR_3746: 3-methyl-2-oxobutanoate [cytosol] => 3-methyl-2-oxobutanoate [mitochondrion]
